Reaction: N-hydroxy-L-isoleucine + [Oxidized NADPH---hemoprotein reductase] + H2O = [Reduced NADPH---hemoprotein reductase] + L-isoleucine + O2
Not balanced or not checked.
Compounds:
- N-hydroxy-L-isoleucine (MNXM3068; chebi:61131), C6H12NO3, charge -1, SMILES CC[C@H](C)[C@H](NO)C(=O)[O-]
- [Oxidized NADPH---hemoprotein reductase] (MNXM729103; keggC:C03161)
- H2O (WATER; mnx:WATER), H2O, charge 0, SMILES [H]O[H]
- [Reduced NADPH---hemoprotein reductase] (MNXM728239; keggC:C03024)
- L-isoleucine (MNXM728337; chebi:58045), C6H13NO2, charge 0, SMILES CC[C@H](C)[C@H]([NH3+])C(=O)[O-]
- O2 (MNXM735438; chebi:15379), O2, charge 0, SMILES O=O

The same reaction in each source database:
- KEGG: L-Isoleucine + Oxygen + [Reduced NADPH---hemoprotein reductase] <=> N-Hydroxy-L-isoleucine + [Oxidized NADPH---hemoprotein reductase] + H2O

Names: L-isoleucine,[reduced NADPH---hemoprotein reductase]:oxygen oxidoreductase (N-hydroxylating); valine N-monooxygenase; isoleucine N-monooxygenase
EC numbers: 1.14.14.38 (valine N-monooxygenase); 1.14.14.39 (isoleucine N-monooxygenase)
Source identifiers: KEGG R10027
MetaNetX MNXR113412
